Pathway figure: Vitexin Mitigates Staphylococcus aureus-Induced Mastitis via Regulation of ROS/ER Stress/NFKB/MAPK Pathway
Paper: Vitexin Mitigates Staphylococcus aureus-Induced Mastitis via Regulation of ROS/ER Stress/NF-κB/MAPK Pathway. Yu Chen, et al. Oxid Med Cell Longev. 2022;2022:7977433. PMC9252844, F10
Possible Homo sapiens genes, matched automatically to the figure's text: ERN1, EIF2AK3, RELA, SYT1, GORASP1, WNK1, DDIT3

Caption: Schematic diagram of the therapeutic effect of vitexin on Staphylococcus aureus-induced mastitis. Vitexin inhibited the production of ROS by promoting PPARγ activity, increased the activity of antioxidant enzymes, and reduced inflammatory cytokines and apoptosis by alleviating ER stress and inactivation MAPKs and NF-κB signaling pathways.
